# Crtc1 (CREB regulated transcription coactivator 1)

Organism: Mus musculus
Source: TRRUST v2
Content: regulatory links found by sentence-based text mining and checked by hand

Activated targets (1):
- Creb1 (cAMP responsive element binding protein 1): PMID 18495750
